superpathway of formononetin derivative biosynthesis

24 reactions in ModelSEED biochemistry, ordered through shared intermediates.

1. unnamed reaction (rxn44632): (3R)-3-(6-hydroxy-2H-1,3-benzodioxol-5-yl)-3,4-dihydro-2H-1-benzopyran-4,7-diol => H2O + (-)-Maackiain
2. unnamed reaction (rxn46741): NADP + (3R)-3-(6-hydroxy-2H-1,3-benzodioxol-5-yl)-3,4-dihydro-2H-1-benzopyran-4,7-diol <=> NADPH + H+ + (-)-Sophorol. dG'0 2.1 +/- 0.4 kcal/mol (eQuilibrator)
3. (-)-maackiain:NADP+ 2'-oxidoreductase (rxn07566): NADPH + H+ + (-)-Sophorol => H2O + NADP + (-)-Maackiain. EC 1.1.1.246
4. formononetin,NADPH:oxygen oxidoreductase (3'-hydroxylating) (rxn02156): NADPH + O2 + H+ + Formononetin => H2O + NADP + Calycosin. EC 1.14.13.52
5. calycosin,NADPH:oxygen oxidoreductase (methylenedioxy-bridge-forming) (rxn07559): Calycosin => 2 H+ + Pseudobaptigenin. EC 1.14.21.8; dG'0 -11.3 +/- 0.5 kcal/mol (eQuilibrator)
6. isoflavone,NADPH:oxygen oxidoreductase (2'-hydroxylating) (rxn07560): NADPH + O2 + H+ + Pseudobaptigenin => H2O + NADP + DMI. EC 1.14.13.53, 1.14.13.89
7. R07738 (rxn07552): DMI => H2O + (-)-Medicarpin. EC 4.2.1.139
8. formononetin,NADPH:oxygen oxidoreductase (2'-hydroxylating) (rxn04415): NADPH + O2 + H+ + Formononetin => H2O + NADP + 2'-Hydroformononetin. EC 1.14.13.53, 1.14.13.89
9. vestitone:NADP+ oxidoreductase (rxn04417): NADPH + 2 H+ + 2'-Hydroformononetin <=> NADP + Vestitone. EC 1.3.1.45
10. RXN-3601.c (rxn23869): NADPH + H+ + Vestitone <=> NADP + DMI. EC 1.1.1.246, 1.1.1.348; dG'0 -2.1 +/- 0.4 kcal/mol (eQuilibrator)
11. (-)-sophorol:NADP+ oxidoreductase (rxn07565): NADPH + H+ + DMI => NADP + (-)-Sophorol. EC 1.3.1.45
12. RXN-3766.n (rxn38373): NADP + (-)-Sophorol <=> NADPH + 2 H+ + 2',7-Dihydroxy-4',5'-methylenedioxyisoflavone. EC 1.3.1.45
13. UDP-glucose:isoflavone 7-O-beta-D-glucosyltransferase (rxn07543): UDP-glucose + Formononetin <=> UDP + Ononin. EC 2.4.1.170
14. RXN-4762.c (rxn24008): H2O + ATP + Malonyl-CoA + Ononin <=> CoA + PPi + AMP + H+ + formononetin-7-O-glucoside-6''-malonate. EC 2.3.1.115; dG'0 -9.1 +/- 0.6 kcal/mol (eQuilibrator)
15. RXN-4763.c (rxn24009): H2O + formononetin-7-O-glucoside-6''-malonate => H+ + Malonate + Ononin. dG'0 -6.1 +/- 0.6 kcal/mol (eQuilibrator)
16. RXN-4764.c (rxn24010): H2O + Ononin <=> H+ + beta-D-Glucose + Formononetin
17. RXN-4761.c (rxn24007): Formononetin + UDP-GLUCOSE <=> UDP + Ononin. EC 2.4.1.170
18. unnamed reaction (rxn43838): H2O + Ononin <=> D-Glucose + H+ + Formononetin
19. unnamed reaction (rxn40779): O2 + Formononetin + Reduced flavin <=> H2O + Flavin. EC 1.14.14.89
20. RXN-3765.n (rxn23877): NADPH + O2 + H+ + Pseudobaptigenin => H2O + NADP + 2',7-Dihydroxy-4',5'-methylenedioxyisoflavone. EC 1.14.13.53
21. unnamed reaction (rxn45189): O2 + Calycosin + Reduced flavin <=> 2 H2O + H+ + Pseudobaptigenin + Flavin
22. unnamed reaction (rxn47582): O2 + Pseudobaptigenin + Reduced flavin <=> H2O + H+ + Flavin + 2',7-Dihydroxy-4',5'-methylenedioxyisoflavone
23. unnamed reaction (rxn47444): O2 + Formononetin + Reduced flavin <=> H2O + H+ + Calycosin + Flavin
24. unnamed reaction (rxn48392): Malonyl-CoA + Ononin <=> CoA + formononetin-7-O-glucoside-6''-malonate. dG'0 0.7 +/- 0.6 kcal/mol (eQuilibrator)

Classes: Isoflavonoid Phytoalexin Biosynthesis; Isoflavonoid Biosynthesis; Phytoalexin Biosynthesis; Flavonoid Biosynthesis; Phenylpropanoid Derivative Biosynthesis; Secondary Metabolite Biosynthesis

Contains: (-)-maackiain biosynthesis; (-)-medicarpin biosynthesis; formononetin conjugates interconversion